KAE1 (SGD:S000001746)
GO-CAM causal activity model. Organism: Saccharomyces cerevisiae S288C.

Annotated activities:
- KAE1 has chromatin DNA binding [PMID 16874308]
- KAE1 acts in chromosome organization [PMID 18439903]
- KAE1 acts in telomere maintenance via recombination [PMID 23390378]
- KAE1 acts in telomere maintenance [PMID 16564010]
- KAE1 acts in tRNA modification [PMID 23620299]
- KAE1 acts in tRNA threonylcarbamoyladenosine modification [PMID 21183954]
- KAE1 acts in positive regulation of transcription by RNA polymerase II [PMID 16874308]
- KAE1 has zinc ion binding [PMID 30358795]
Other statements:
- KAE1 (located in chromatin) [PMID 16874308]
- KAE1 (located in cytoplasm) [PMID 14562095]
- KAE1 (located in nucleus) [PMID 14562095]
- KAE1 (part of EKC/KEOPS complex) [PMID 16874308]